Caption: Oxaliplatin affects the oxidative phosphorylation by downregulation genes associated with the proteins for Complex I, Complex II and Complex IV, reducing the strength of the hydrogen ion gradient. Uncoupling Protein 2 (UCP2 encoded by Slc25a8) was the only upregulated. UCP2 generate heat by dissipating the hydrogen ion gradient of the cristae instead of allowing ATP formation. The pathway is derived from the KEGG database. Blue – upregulated complexes, red downregulated complexes, grey – not affected
Paper: Oxaliplatin-induced cardiotoxicity in mice is connected to the changes in energy metabolism in the heart tissue. Junwei Du, et al. bioRxiv. 2023 May 25;NA(NA). PMC10245950, F11
Pathway figure: Electron transport chain and oxidative phosphorylation in oxaliplatin treated mice
